Proposed mechanism of E2B activation of integrin A5B1 via GPER-1 signaling
The G Protein-Coupled Estrogen Receptor-1, GPER-1, Promotes Fibrillogenesis via a Shc-Dependent Pathway Resulting in Anchorage-Independent Growth. Hilary T. Magruder, et al. Horm Cancer. ;5(6):390-404. PMC4964789, F8

Proposed mechanism of E2β activation of integrin α5β1 via GPER-1 signaling. E2β binding to GPER-1 at the plasma membrane promotes the dissociation of heterotrimeric G proteins into an α subunit and a βγ subunit on the cytoplasmic side of the plasma membrane. The βγ subunit promotes activation of Shc and its recruitment to integrin α5β1 and the formation of focal adhesions. Dissociation of Shc from integrin α5β1 is required for its subsequent centripetal movement to fibrillar adhesions and the release of membrane-tethered proHB-EGF
